# 2-dehydro-3-deoxy-D-gluconate 5-dehydrogenase
EC 1.1.1.127
Class: Oxidoreductases > Acting on the CH-OH group of donors > With NAD+ or NADP+ as acceptor
Systematic name: 2-dehydro-3-deoxy-D-gluconate:NAD+ 5-oxidoreductase
Also called: 2-keto-3-deoxygluconate 5-dehydrogenase; 2-keto-3-deoxy-D-gluconate dehydrogenase (ambiguous); 2-keto-3-deoxygluconate (nicotinamide adenine dinucleotide (phosphate)) dehydrogenase; 2-keto-3-deoxy-D-gluconate (3-deoxy-D-glycero-2,5-hexodiulosonic acid) dehydrogenase (ambiguous)

[Reaction]
* 2-dehydro-3-deoxy-D-gluconate + NAD+ = (4S)-4,6-dihydroxy-2,5-dioxohexanoate + NADH + H+

[Reactions in KEGG]
* 2-Dehydro-3-deoxy-D-gluconate + NAD+ <=> (4S)-4,6-Dihydroxy-2,5-dioxohexanoate + NADH + H+ (R01542)

[Substrates]
* 2-dehydro-3-deoxy-D-gluconate; NAD+

[Products]
* (4S)-4,6-dihydroxy-2,5-dioxohexanoate; NADH; H+

[Pathways]
* Pentose and glucuronate interconversions (map00040)
* Metabolic pathways (map01100)

[Comment]
* The enzyme from Pseudomonas acts equally well on NAD+ or NADP+, while that from Erwinia chrysanthemi and Escherichia coli is more specific for NAD+.

[Orthologs]
* 2-dehydro-3-deoxy-D-gluconate 5-dehydrogenase (kduD, K00065): E. coli kduD

[History]
* EC 1.1.1.127 created 1972, modified 1976, modified 1989

[References]
* Condemine et al. An enzyme in the pectolytic pathway of Erwinia chrysanthemi: 3-keto-3-deoxygluconate oxidoreductase. J Gen Microbiol 130:2839-2844 (1984)
* PREISS J and ASHWELL G. Polygalacturonic acid metabolism in bacteria. II. Formation and metabolism of 3-deoxy-D-glycero-2, 5-hexodiulosonic acid. J Biol Chem 238:1577-83 (1963) PMID:13986017
